MNXR174618: Mg2+-ATPase

Reaction: H(+) [side 1] + 2-hexadecanoyl-sn-glycero-3-phospho-(1'-sn-glycerol) [side 2] + ADP [side 1] + phosphate [side 1] = 2-hexadecanoyl-sn-glycero-3-phospho-(1'-sn-glycerol) [side 1] + ATP [side 1] + H2O [side 1]
Mass and charge balanced. Transport between compartments.
Compounds:
- H(+) (MNXM1; mnx:PROTON), H, charge 1, SMILES [H+]
- 2-hexadecanoyl-sn-glycero-3-phospho-(1'-sn-glycerol) (MNXM34740; slm:000046415), C22H44O9P, charge -1, SMILES CCCCCCCCCCCCCCCC(=O)O[C@H](CO)COP(=O)([O-])OC[C@@H](O)CO
- ADP (MNXM40333; chebi:456216), C10H12N5O10P2, charge -3, SMILES NC1=NC=NC2=C1N=CN2[C@@H]1O[C@H](COP(=O)([O-])OP(=O)([O-])[O-])[C@@H](O)[C@H]1O
- phosphate (MNXM9; chebi:43474), HO4P, charge -2, SMILES [H]OP(=O)([O-])[O-]
- ATP (MNXM3; chebi:30616), C10H12N5O13P3, charge -4, SMILES NC1=NC=NC2=C1N=CN2[C@@H]1O[C@H](COP(=O)([O-])OP(=O)([O-])OP(=O)([O-])[O-])[C@@H](O)[C@H]1O
- H2O (WATER; mnx:WATER), H2O, charge 0, SMILES [H]O[H]
EC numbers: 3.6.3.1 (Transferred entry: 7.6.2.1)

The same reaction in each source database:
- ModelSEED rxn18291 (Mg2+-ATPase; 3.6.3.1-RXN.ce.metaexp.CPD-8363_CPD-8363; ATP phosphohydrolase (phospholipid-flipping); aminophospholipid-transporting ATPase; flippase; phospholipid-translocating ATPase): H2O [inside] + ATP [inside] + 2-16:0-lysoPG [inside] = ADP [inside] + Phosphate [inside] + H+ [inside] + 2-16:0-lysoPG [outside]
